Reactions and enzymes of one metabolic pathway
- D-malate dehydrogenase (decarboxylating) (EC 1.1.1.83) [Escherichia coli K-12 dmlA; Bacillus subtilis subsp. subtilis str. 168 ycsA]; dimethylmalate dehydrogenase (EC 1.1.1.84); 3-isopropylmalate dehydrogenase (EC 1.1.1.85) [Saccharomyces cerevisiae S288C LEU2; Escherichia coli K-12 leuB; Arabidopsis thaliana IMDH1, IMDH2, IMDH3; Bacillus subtilis subsp. subtilis str. 168 leuB]; tartrate dehydrogenase (EC 1.1.1.93) [Bacillus subtilis subsp. subtilis str. 168 ycsA]; tartrate decarboxylase (EC 4.1.1.73) [Bacillus subtilis subsp. subtilis str. 168 ycsA]; meso-tartrate dehydrogenase (EC 1.3.1.7): (R)-malate + NAD+ = pyruvate + CO2 + NADH + H+
   note: natural substrates
   ids: KEGG R00215; MetaCyc 1.1.1.83-RXN; SABIO-RK 744; BRENDA BR29343
Gene names in square brackets are Swiss-Prot proteins with that EC number.

Pathway: D-malate degradation (MetaCyc pathway; reactions matched in BKMS-react)